slc22a7b.4 (ZFIN:ZDB-GENE-170717-1)
Organism: Danio rerio
Type: Gene Ontology causal activity model

Annotated activities:
- slc22a7b.4 acts causally upstream of or within monoatomic anion transmembrane transport [PMID 29030288]
Other statements:
- slc22a7b.4 (located in plasma membrane) [PMID 29030288]